Drug: Dexamethasone sodium phosphate (JAN/USP)
KEGG drug D00975
Also called: Dalalone (TN); Maxidex (TN)

Properties
  Formula: C22H28FO8P. 2Na
  Exact mass: 516.1301
  Mol weight: 516.40

Efficacy
  Anti-inflammatory, Glucocorticoid receptor agonist

Diseases
  Primary or secondary adrenocortical insufficiency
  Congenital adrenal hyperplasia
  Rheumatoid arthritis
  Juvenile rheumatoid arthritis
  Acute gouty arthritis
  Psoriatic arthritis
  Ankylosing spondylitis
  Systemic lupus erythematosus
  Pemphigus
  Severe erythema multiforme
  Stevens-Johnson syndrome
  Seborrheic dermatitis
  Psoriasis
  Mycosis fungoides
  Bronchial asthma
  Contact dermatitis
  Atopic dermatitis
  Seasonal or perennial allergic rhinitis
  Herpes zoster ophthalmicus
  Optic neuritis
  Ulcerative colitis
  Pulmonary tuberculosis
  Acquired (autoimmune) hemolytic anemia
  Nephrotic syndrome

Targets
  NR3C1 (GR)

Pathways of the targets
  Neuroactive ligand-receptor interaction (hsa04080)

Metabolism
  Enzyme: CYP3A4

Interactions
  CYP induction: CYP3A4

Class
  Anti-inflammatory
  DG01955  Corticosteroid
  DG02068  Glucocorticoid
  Dermatological agent
  DG03243  Atopic dermatitis agent
  Metabolizing enzyme substrate
  DG01633  CYP3A/CYP3A4 substrate
  DG02913  CYP3A4 substrate
  Metabolizing enzyme inducer
  DG02853  CYP3A/CYP3A4 inducer
  DG01635  CYP3A4 inducer

Products
  DEXAMETHASONE SODIUM PHOSPHATE (A-S Medication Solutions), DEXAMETHASONE SODIUM PHOSPHATE (A-S Medication Solutions), DEXAMETHASONE SODIUM PHOSPHATE (A-S Medication Solutions), DEXAMETHASONE SODIUM PHOSPHATE (A-S Medication Solutions), DEXAMETHASONE SODIUM PHOSPHATE (ASCLEMED USA), DEXAMETHASONE SODIUM PHOSPHATE (Advanced Rx Pharmacy of Tennessee), DEXAMETHASONE SODIUM PHOSPHATE (Amneal Pharmaceuticals LLC), DEXAMETHASONE SODIUM PHOSPHATE (Amneal Pharmaceuticals LLC), DEXAMETHASONE SODIUM PHOSPHATE (Armas Pharmaceuticals), DEXAMETHASONE SODIUM PHOSPHATE (Asclemed USA), DEXAMETHASONE SODIUM PHOSPHATE (Asclemed USA), DEXAMETHASONE SODIUM PHOSPHATE (Asclemed USA), DEXAMETHASONE SODIUM PHOSPHATE (Asclemed USA), DEXAMETHASONE SODIUM PHOSPHATE (Bausch & Lomb Incorporated), DEXAMETHASONE SODIUM PHOSPHATE (Cardinal Health 107), DEXAMETHASONE SODIUM PHOSPHATE (Cardinal Health 107), DEXAMETHASONE SODIUM PHOSPHATE (Civica), DEXAMETHASONE SODIUM PHOSPHATE (Eugia US LLC), DEXAMETHASONE SODIUM PHOSPHATE (Eugia US LLC), DEXAMETHASONE SODIUM PHOSPHATE (Eugia US LLC), DEXAMETHASONE SODIUM PHOSPHATE (Fresenius Kabi USA), DEXAMETHASONE SODIUM PHOSPHATE (Fresenius Kabi USA), DEXAMETHASONE SODIUM PHOSPHATE (Fresenius Kabi USA), DEXAMETHASONE SODIUM PHOSPHATE (Fresenius Kabi USA), DEXAMETHASONE SODIUM PHOSPHATE (Fresenius Kabi USA), DEXAMETHASONE SODIUM PHOSPHATE (Fresenius Kabi USA), DEXAMETHASONE SODIUM PHOSPHATE (Fresenius Kabi USA), DEXAMETHASONE SODIUM PHOSPHATE (Gland Pharma Limited), DEXAMETHASONE SODIUM PHOSPHATE (HF Acquisition Co LLC), DEXAMETHASONE SODIUM PHOSPHATE (HF Acquisition Co LLC), DEXAMETHASONE SODIUM PHOSPHATE (HF Acquisition Co LLC), DEXAMETHASONE SODIUM PHOSPHATE (HF Acquisition Co LLC), DEXAMETHASONE SODIUM PHOSPHATE (HF Acquisition Co LLC), DEXAMETHASONE SODIUM PHOSPHATE (HF Acquisition Co LLC), DEXAMETHASONE SODIUM PHOSPHATE (HF Acquisition Co LLC), DEXAMETHASONE SODIUM PHOSPHATE (Henry Schein), DEXAMETHASONE SODIUM PHOSPHATE (Henry Schein), DEXAMETHASONE SODIUM PHOSPHATE (Henry Schein), DEXAMETHASONE SODIUM PHOSPHATE (Hikma Pharmaceuticals USA), DEXAMETHASONE SODIUM PHOSPHATE (Medical Purchasing Solutions), DEXAMETHASONE SODIUM PHOSPHATE (Medical Purchasing Solutions), DEXAMETHASONE SODIUM PHOSPHATE (Medical Purchasing Solutions), DEXAMETHASONE SODIUM PHOSPHATE (Medical Purchasing Solutions), DEXAMETHASONE SODIUM PHOSPHATE (Medical Purchasing Solutions), DEXAMETHASONE SODIUM PHOSPHATE (Medical Purchasing Solutions), DEXAMETHASONE SODIUM PHOSPHATE (Medical Purchasing Solutions), DEXAMETHASONE SODIUM PHOSPHATE (Medical Purchasing Solutions), DEXAMETHASONE SODIUM PHOSPHATE (Medical Purchasing Solutions), DEXAMETHASONE SODIUM PHOSPHATE (Medical Purchasing Solutions), DEXAMETHASONE SODIUM PHOSPHATE (Medical Purchasing Solutions), DEXAMETHASONE SODIUM PHOSPHATE (Medical Purchasing Solutions), DEXAMETHASONE SODIUM PHOSPHATE (Medical Purchasing Solutions), DEXAMETHASONE SODIUM PHOSPHATE (Micro Labs Limited), DEXAMETHASONE SODIUM PHOSPHATE (Mylan Institutional LLC), DEXAMETHASONE SODIUM PHOSPHATE (Mylan Institutional LLC), DEXAMETHASONE SODIUM PHOSPHATE (Phlow Corporation), DEXAMETHASONE SODIUM PHOSPHATE (ProPharma Distribution), DEXAMETHASONE SODIUM PHOSPHATE (ProPharma Distribution), DEXAMETHASONE SODIUM PHOSPHATE (REMEDYREPACK), DEXAMETHASONE SODIUM PHOSPHATE (REMEDYREPACK), DEXAMETHASONE SODIUM PHOSPHATE (REMEDYREPACK), DEXAMETHASONE SODIUM PHOSPHATE (Sagent Pharmaceuticals), DEXAMETHASONE SODIUM PHOSPHATE (Somerset Therapeutics), DEXAMETHASONE SODIUM PHOSPHATE (Somerset Therapeutics), DEXAMETHASONE SODIUM PHOSPHATE (Somerset Therapeutics), DEXAMETHASONE SODIUM PHOSPHATE (Sportpharm LLC), DEXAMETHASONE SODIUM PHOSPHATE (Sportpharm LLC), DEXAMETHASONE SODIUM PHOSPHATE (Sportpharm LLC), DEXAMETHASONE SODIUM PHOSPHATE (Sportpharm LLC)

Classification
  Anatomical Therapeutic Chemical (ATC) classification > A ALIMENTARY TRACT AND METABOLISM > A01 STOMATOLOGICAL PREPARATIONS > A01A STOMATOLOGICAL PREPARATIONS > A01AC Corticosteroids for local oral treatment > A01AC02 Dexamethasone
  Anatomical Therapeutic Chemical (ATC) classification > C CARDIOVASCULAR SYSTEM > C05 VASOPROTECTIVES > C05A AGENTS FOR TREATMENT OF HEMORRHOIDS AND ANAL FISSURES FOR TOPICAL USE > C05AA Corticosteroids > C05AA09 Dexamethasone
  Anatomical Therapeutic Chemical (ATC) classification > D DERMATOLOGICALS > D07 CORTICOSTEROIDS, DERMATOLOGICAL PREPARATIONS > D07A CORTICOSTEROIDS, PLAIN > D07AB Corticosteroids, moderately potent (group II) > D07AB19 Dexamethasone
  Anatomical Therapeutic Chemical (ATC) classification > D DERMATOLOGICALS > D07 CORTICOSTEROIDS, DERMATOLOGICAL PREPARATIONS > D07X CORTICOSTEROIDS, OTHER COMBINATIONS > D07XB Corticosteroids, moderately potent, other combinations > D07XB05 Dexamethasone
  Anatomical Therapeutic Chemical (ATC) classification > D DERMATOLOGICALS > D10 ANTI-ACNE PREPARATIONS > D10A ANTI-ACNE PREPARATIONS FOR TOPICAL USE > D10AA Corticosteroids, combinations for treatment of acne > D10AA03 Dexamethasone
  Anatomical Therapeutic Chemical (ATC) classification > H SYSTEMIC HORMONAL PREPARATIONS, EXCL. SEX HORMONES AND INSULINS > H02 CORTICOSTEROIDS FOR SYSTEMIC USE > H02A CORTICOSTEROIDS FOR SYSTEMIC USE, PLAIN > H02AB Glucocorticoids > H02AB02 Dexamethasone
  Anatomical Therapeutic Chemical (ATC) classification > R RESPIRATORY SYSTEM > R01 NASAL PREPARATIONS > R01A DECONGESTANTS AND OTHER NASAL PREPARATIONS FOR TOPICAL USE > R01AD Corticosteroids > R01AD03 Dexamethasone
  Anatomical Therapeutic Chemical (ATC) classification > S SENSORY ORGANS > S01 OPHTHALMOLOGICALS > S01B ANTIINFLAMMATORY AGENTS > S01BA Corticosteroids, plain > S01BA01 Dexamethasone
  Anatomical Therapeutic Chemical (ATC) classification > S SENSORY ORGANS > S01 OPHTHALMOLOGICALS > S01C ANTIINFLAMMATORY AGENTS AND ANTIINFECTIVES IN COMBINATION > S01CB Corticosteroids/antiinfectives/mydriatics in combination > S01CB01 Dexamethasone
  Anatomical Therapeutic Chemical (ATC) classification > S SENSORY ORGANS > S02 OTOLOGICALS > S02B CORTICOSTEROIDS > S02BA Corticosteroids > S02BA06 Dexamethasone
  Anatomical Therapeutic Chemical (ATC) classification > S SENSORY ORGANS > S03 OPHTHALMOLOGICAL AND OTOLOGICAL PREPARATIONS > S03B CORTICOSTEROIDS > S03BA Corticosteroids > S03BA01 Dexamethasone
  USP drug classification > Hormonal Agents, Stimulant/Replacement/Modifying (Adrenal) > Dexamethasone
  USP drug classification > Inflammatory Bowel Disease Agents > Glucocorticoids > Dexamethasone
  USP drug classification > Ophthalmic Agents > Ophthalmic Anti-inflammatories > Glucocorticoids, Ophthalmic > Dexamethasone
  Therapeutic category of drugs in Japan > 1  Agents affecting nervous system and sensory organs > 13  Agents affecting sensory organs > 131  Ophthalmic agents > 1315  Ophthalmic cortisones
  Therapeutic category of drugs in Japan > 1  Agents affecting nervous system and sensory organs > 13  Agents affecting sensory organs > 132  Otic and nasal agents > 1329  Others
  Therapeutic category of drugs in Japan > 2  Agents affecting individual organs > 24  Hormones > 245  Adrenal hormone preparations > 2454  Fluorinated adrenocorticotropic hormones
  Drug groups > Anti-inflammatory > DG01955  Corticosteroid > DG02068  Glucocorticoid > DG00011  Dexamethasone
  Drug groups > Dermatological agent > DG03243  Atopic dermatitis agent
  Drug groups > Metabolizing enzyme substrate > DG01633  CYP3A/CYP3A4 substrate > DG02913  CYP3A4 substrate > DG00011  Dexamethasone
  Drug groups > Metabolizing enzyme inducer > DG02853  CYP3A/CYP3A4 inducer > DG01635  CYP3A4 inducer > DG00011  Dexamethasone
  Target-based classification of drugs > Nuclear receptors > Estrogen like receptors > 3-Ketosteroid receptor > NR3C1 (GR)
  Drug metabolizing enzymes and transporters [br08309.html] > Drug metabolizing enzymes

Comment
  Same as: C08175
  Therapeutic category: 1315 1329 2454
  ATC code: A01AC02 C05AA09 D07AB19 D07XB05 D10AA03 H02AB02 R01AD03 S01BA01 S01CB01 S02BA06 S03BA01
  Chemical structure group: DG00011
  Product (DG00011): D00292<JP/US> D00975<JP/US> D01510<JP> D01615<JP> D01632<JP> D01948<JP> D07073<JP>

Cross-references
  CAS: 2392-39-4
  PubChem: 7848038
  ChEBI: 4462
  LigandBox: D00975
  J-GLOBAL: J7.881F
